SynGO synapse annotation of Abr
Organism: Mus musculus
Type: Gene Ontology causal activity model
Rationale: LTP induced by theta-burst stimulation was reduced at ABR-/- SC-CA1 synapses compared with that at WT synapses.. Experimental description: Materials and Methods Animals. BCR-/- and ABR-/- mice in genetic backgrounds of 50% 129Sv plus 50% C57BL/6 and 50% 129Sv plus 50% Black Swiss, respectively, were backcrossed with C57BL/6 females. Littermates were used as controls for spine analysis, LTP/long-term depression (LTD) analysis, and all behavioral assays.

Annotated activities:
1. activity of Abr [PMID 20962234]
   part of: modulation of chemical synaptic transmission (occurs in Schaffer collateral - CA1 synapse) [PMID 20962234]

2. activity of Abr [PMID 20962234]
   part of: modulation of chemical synaptic transmission (occurs in glutamatergic synapse (part of hippocampal formation)) [PMID 20962234]

Gene products: Abr